Pathway figure: Kyoto Encyclopedia of Genes and Genomes pathway analysis in SK-BR-3 vs
Paper: Identification of new cancer stem cell markers and signaling pathways in HER-2-positive breast cancer by transcriptome sequencing. Lu Feng, et al. Int J Oncol. 2019 Nov;55(5):1003-1018. PMC6776190, F9
Automatic matches of the figure's words to Homo sapiens gene names (unchecked): SMAD1, SMAD4, IFNR, RBX1, SMAD6, SMAD7, CUL1, THBS1, SKP1, SMURF2, SMURF1, E2F4, SMAD2, SMAD3, TGFBR1, SP1

Caption: Kyoto Encyclopedia of Genes and Genomes pathway analysis in SK-BR-3 vs. MDA-MB-231 cells. Detailed information of the TGF-β signaling pathway.
